SUZ12: innate immunity interactions
Curated in InnateDB. Organism: Homo sapiens.

Complex of 3 interactors (physical association). anti bait coimmunoprecipitation, epithelial cell, breast adenocarcinoma cell line, PMID 24619877
E2F4 interacts with SUZ12 (physical association; SUZ12 dna). chromatin immunoprecipitation assay, epithelial cell, cervical cancer cell line, PMID 11564866
GTF2I interacts with SUZ12 (physical association). affinity chromatography technology, PMID 17970752; anti bait coimmunoprecipitation, epithelial cell, prostate gland, PMID 24457600; affinity chromatography technology, PMID 24457600
HIST1H2BB interacts with SUZ12 (physical association). anti bait coimmunoprecipitation, epithelial cell, prostate gland, PMID 24457600; affinity chromatography technology, PMID 24457600
JARID2 interacts with SUZ12 (physical association). affinity chromatography technology, PMID 20123894; anti tag coimmunoprecipitation, PMID 20075857; anti bait coimmunoprecipitation, epithelial cell, prostate gland, PMID 24457600; affinity chromatography technology, PMID 24457600
RB1 interacts with SUZ12 (physical association; SUZ12 dna). chromatin immunoprecipitation assay, epithelial cell, cervical cancer cell line, PMID 11564866
RBL2 interacts with SUZ12 (physical association; SUZ12 dna). chromatin immunoprecipitation assay, epithelial cell, cervical cancer cell line, PMID 11564866
RBM15B interacts with SUZ12 (physical association). anti bait coimmunoprecipitation, epithelial cell, prostate gland, PMID 24457600; affinity chromatography technology, PMID 24457600
SUZ12 interacts with ABLIM1 (physical association). anti bait coimmunoprecipitation, epithelial cell, prostate gland, PMID 24457600; affinity chromatography technology, PMID 24457600
SUZ12 interacts with ACACA (physical association). anti bait coimmunoprecipitation, epithelial cell, prostate gland, PMID 24457600; affinity chromatography technology, PMID 24457600
SUZ12 interacts with ACIN1 (physical association). anti bait coimmunoprecipitation, epithelial cell, prostate gland, PMID 24457600; affinity chromatography technology, PMID 24457600
SUZ12 interacts with ACTG1 (physical association). anti bait coimmunoprecipitation, epithelial cell, prostate gland, PMID 24457600; affinity chromatography technology, PMID 24457600
SUZ12 interacts with ADAR (physical association). anti bait coimmunoprecipitation, epithelial cell, prostate gland, PMID 24457600; affinity chromatography technology, PMID 24457600
SUZ12 interacts with AFG3L2 (physical association). anti bait coimmunoprecipitation, epithelial cell, prostate gland, PMID 24457600; affinity chromatography technology, PMID 24457600
SUZ12 interacts with AIFM1 (physical association). anti bait coimmunoprecipitation, epithelial cell, prostate gland, PMID 24457600; affinity chromatography technology, PMID 24457600
SUZ12 interacts with AKAP8L (physical association). anti bait coimmunoprecipitation, epithelial cell, prostate gland, PMID 24457600; affinity chromatography technology, PMID 24457600
SUZ12 interacts with AKAP9 (physical association). anti bait coimmunoprecipitation, epithelial cell, prostate gland, PMID 24457600; affinity chromatography technology, PMID 24457600
SUZ12 interacts with ALDOA (physical association). anti bait coimmunoprecipitation, epithelial cell, prostate gland, PMID 24457600; affinity chromatography technology, PMID 24457600
SUZ12 interacts with ALYREF (physical association). anti bait coimmunoprecipitation, epithelial cell, prostate gland, PMID 24457600; affinity chromatography technology, PMID 24457600
SUZ12 interacts with AQR (physical association). anti bait coimmunoprecipitation, epithelial cell, prostate gland, PMID 24457600; affinity chromatography technology, PMID 24457600
SUZ12 interacts with AR (physical association). anti bait coimmunoprecipitation, epithelial cell, prostate gland, PMID 24457600; affinity chromatography technology, PMID 24457600
SUZ12 interacts with ARG1 (physical association). anti bait coimmunoprecipitation, epithelial cell, prostate gland, PMID 24457600; affinity chromatography technology, PMID 24457600
SUZ12 interacts with ATAD3A (physical association). anti bait coimmunoprecipitation, epithelial cell, prostate gland, PMID 24457600; affinity chromatography technology, PMID 24457600
SUZ12 interacts with ATP2A2 (physical association). anti bait coimmunoprecipitation, epithelial cell, prostate gland, PMID 24457600; affinity chromatography technology, PMID 24457600
SUZ12 interacts with ATP5B (physical association). anti bait coimmunoprecipitation, epithelial cell, prostate gland, PMID 24457600; affinity chromatography technology, PMID 24457600
SUZ12 interacts with ATP5C1 (physical association). anti bait coimmunoprecipitation, epithelial cell, prostate gland, PMID 24457600; affinity chromatography technology, PMID 24457600
SUZ12 interacts with ATP5O (physical association). anti bait coimmunoprecipitation, epithelial cell, prostate gland, PMID 24457600
SUZ12 interacts with BCAS2 (physical association). anti bait coimmunoprecipitation, epithelial cell, prostate gland, PMID 24457600; affinity chromatography technology, PMID 24457600
SUZ12 interacts with BCLAF1 (physical association). anti bait coimmunoprecipitation, epithelial cell, prostate gland, PMID 24457600; affinity chromatography technology, PMID 24457600
SUZ12 interacts with C17orf85 (physical association). anti bait coimmunoprecipitation, epithelial cell, prostate gland, PMID 24457600; affinity chromatography technology, PMID 24457600
SUZ12 interacts with C1QBP (physical association). anti bait coimmunoprecipitation, epithelial cell, prostate gland, PMID 24457600; affinity chromatography technology, PMID 24457600
SUZ12 interacts with CALR (physical association). anti bait coimmunoprecipitation, epithelial cell, prostate gland, PMID 24457600; affinity chromatography technology, PMID 24457600
SUZ12 interacts with CBX3 (physical association). anti bait coimmunoprecipitation, epithelial cell, prostate gland, PMID 24457600; affinity chromatography technology, PMID 24457600
SUZ12 interacts with CBX8 (physical association). anti bait coimmunoprecipitation, epithelial cell, prostate gland, PMID 24457600; affinity chromatography technology, PMID 24457600
SUZ12 interacts with CCT3 (physical association). anti bait coimmunoprecipitation, epithelial cell, prostate gland, PMID 24457600; affinity chromatography technology, PMID 24457600
SUZ12 interacts with CDC40 (physical association). anti bait coimmunoprecipitation, epithelial cell, prostate gland, PMID 24457600; affinity chromatography technology, PMID 24457600
SUZ12 interacts with CDK5RAP2 (physical association). anti bait coimmunoprecipitation, epithelial cell, prostate gland, PMID 24457600; affinity chromatography technology, PMID 24457600
SUZ12 interacts with CDKAL1 (physical association). anti bait coimmunoprecipitation, epithelial cell, prostate gland, PMID 24457600; affinity chromatography technology, PMID 24457600
SUZ12 interacts with CEBPD (physical association). chromatin immunoprecipitation assay, epithelial cell, cervical cancer cell line, PMID 18753137
SUZ12 interacts with CEP57 (physical association). anti bait coimmunoprecipitation, epithelial cell, prostate gland, PMID 24457600; affinity chromatography technology, PMID 24457600
SUZ12 interacts with CHCHD3 (physical association). anti bait coimmunoprecipitation, epithelial cell, prostate gland, PMID 24457600; affinity chromatography technology, PMID 24457600
SUZ12 interacts with CHD4 (physical association). anti bait coimmunoprecipitation, epithelial cell, prostate gland, PMID 24457600; affinity chromatography technology, PMID 24457600
SUZ12 interacts with CHTOP (physical association). anti bait coimmunoprecipitation, epithelial cell, prostate gland, PMID 24457600; affinity chromatography technology, PMID 24457600
SUZ12 interacts with CNBP (physical association). anti bait coimmunoprecipitation, epithelial cell, prostate gland, PMID 24457600; affinity chromatography technology, PMID 24457600
SUZ12 interacts with COPA (physical association). anti bait coimmunoprecipitation, epithelial cell, prostate gland, PMID 24457600; affinity chromatography technology, PMID 24457600
SUZ12 interacts with CPSF6 (physical association). anti bait coimmunoprecipitation, epithelial cell, prostate gland, PMID 24457600; affinity chromatography technology, PMID 24457600
SUZ12 interacts with CPSF7 (physical association). anti bait coimmunoprecipitation, epithelial cell, prostate gland, PMID 24457600; affinity chromatography technology, PMID 24457600
SUZ12 interacts with CRNKL1 (physical association). anti bait coimmunoprecipitation, epithelial cell, prostate gland, PMID 24457600; affinity chromatography technology, PMID 24457600
SUZ12 interacts with CSDA (physical association). anti bait coimmunoprecipitation, epithelial cell, prostate gland, PMID 24457600; affinity chromatography technology, PMID 24457600
SUZ12 interacts with CSNK2B (physical association). anti bait coimmunoprecipitation, epithelial cell, prostate gland, PMID 24457600; affinity chromatography technology, PMID 24457600
SUZ12 interacts with CSRP1 (physical association). anti bait coimmunoprecipitation, epithelial cell, prostate gland, PMID 24457600; affinity chromatography technology, PMID 24457600
SUZ12 interacts with CTNNA1 (physical association; CTNNA1 dna). chromatin immunoprecipitation assay, myeloblast, promyelocytic leukemia cell line, PMID 20371743
SUZ12 interacts with DAZAP1 (physical association). anti bait coimmunoprecipitation, epithelial cell, prostate gland, PMID 24457600; affinity chromatography technology, PMID 24457600
SUZ12 interacts with DBN1 (physical association). anti bait coimmunoprecipitation, epithelial cell, prostate gland, PMID 24457600; affinity chromatography technology, PMID 24457600
SUZ12 interacts with DDOST (physical association). anti bait coimmunoprecipitation, epithelial cell, prostate gland, PMID 24457600; affinity chromatography technology, PMID 24457600
SUZ12 interacts with DDX18 (physical association). anti bait coimmunoprecipitation, epithelial cell, prostate gland, PMID 24457600; affinity chromatography technology, PMID 24457600
SUZ12 interacts with DDX23 (physical association). anti bait coimmunoprecipitation, epithelial cell, prostate gland, PMID 24457600; affinity chromatography technology, PMID 24457600
SUZ12 interacts with DDX39B (physical association). anti bait coimmunoprecipitation, epithelial cell, prostate gland, PMID 24457600; affinity chromatography technology, PMID 24457600
SUZ12 interacts with DDX3X (physical association). anti bait coimmunoprecipitation, epithelial cell, prostate gland, PMID 24457600; affinity chromatography technology, PMID 24457600
SUZ12 interacts with DDX5 (physical association). anti bait coimmunoprecipitation, epithelial cell, prostate gland, PMID 24457600; affinity chromatography technology, PMID 24457600
SUZ12 interacts with DHX30 (physical association). anti bait coimmunoprecipitation, epithelial cell, prostate gland, PMID 24457600; affinity chromatography technology, PMID 24457600
SUZ12 interacts with DHX9 (physical association). anti bait coimmunoprecipitation, epithelial cell, prostate gland, PMID 24457600; affinity chromatography technology, PMID 24457600
SUZ12 interacts with DKC1 (physical association). anti bait coimmunoprecipitation, epithelial cell, prostate gland, PMID 24457600; affinity chromatography technology, PMID 24457600
SUZ12 interacts with DNAJA1 (physical association). anti bait coimmunoprecipitation, epithelial cell, prostate gland, PMID 24457600; affinity chromatography technology, PMID 24457600
SUZ12 interacts with DNAJC9 (physical association). anti bait coimmunoprecipitation, epithelial cell, prostate gland, PMID 24457600; affinity chromatography technology, PMID 24457600
SUZ12 interacts with DYNC1H1 (physical association). anti bait coimmunoprecipitation, epithelial cell, prostate gland, PMID 24457600; affinity chromatography technology, PMID 24457600
SUZ12 interacts with E2F1 (physical association; SUZ12 dna). chromatin immunoprecipitation assay, epithelial cell, cervical cancer cell line, PMID 11564866
SUZ12 interacts with EBNA1BP2 (physical association). anti bait coimmunoprecipitation, epithelial cell, prostate gland, PMID 24457600; affinity chromatography technology, PMID 24457600
SUZ12 interacts with EFTUD2 (physical association). anti bait coimmunoprecipitation, epithelial cell, prostate gland, PMID 24457600; affinity chromatography technology, PMID 24457600
SUZ12 interacts with EIF2AK3 (physical association). anti bait coimmunoprecipitation, epithelial cell, prostate gland, PMID 24457600; affinity chromatography technology, PMID 24457600
SUZ12 interacts with EIF2S2 (physical association). anti bait coimmunoprecipitation, epithelial cell, prostate gland, PMID 24457600; affinity chromatography technology, PMID 24457600
SUZ12 interacts with EIF4A3 (physical association). anti bait coimmunoprecipitation, epithelial cell, prostate gland, PMID 24457600; affinity chromatography technology, PMID 24457600
SUZ12 interacts with ELAVL1 (physical association). anti bait coimmunoprecipitation, epithelial cell, prostate gland, PMID 24457600; affinity chromatography technology, PMID 24457600
SUZ12 interacts with EMD (physical association). anti bait coimmunoprecipitation, epithelial cell, prostate gland, PMID 24457600; affinity chromatography technology, PMID 24457600
SUZ12 interacts with ERGIC1 (physical association). anti bait coimmunoprecipitation, epithelial cell, prostate gland, PMID 24457600; affinity chromatography technology, PMID 24457600
SUZ12 interacts with ERH (physical association). anti bait coimmunoprecipitation, epithelial cell, prostate gland, PMID 24457600; affinity chromatography technology, PMID 24457600
SUZ12 interacts with ERLIN1 (physical association). anti bait coimmunoprecipitation, epithelial cell, prostate gland, PMID 24457600; affinity chromatography technology, PMID 24457600
SUZ12 interacts with EWSR1 (physical association). anti bait coimmunoprecipitation, epithelial cell, prostate gland, PMID 24457600; affinity chromatography technology, PMID 24457600
SUZ12 interacts with EZH2 (physical association). affinity chromatography technology, PMID 18285464; affinity chromatography technology, PMID 18483221; affinity chromatography technology, PMID 19026780; affinity chromatography technology, PMID 18453536; affinity chromatography technology, PMID 15882624; affinity chromatography technology, PMID 20123894; affinity chromatography technology, PMID 19026781; affinity chromatography technology, PMID 18931660; anti bait coimmunoprecipitation, PMID 19734898; affinity chromatography technology, PMID 21378168; affinity chromatography technology, PMID 21135039; anti tag coimmunoprecipitation, PMID 20075857; anti tag coimmunoprecipitation, PMID 20543829; affinity chromatography technology, PMID 21884980; affinity chromatography technology, PMID 21190999; anti bait coimmunoprecipitation, epithelial cell, prostate gland, PMID 24457600; affinity chromatography technology, PMID 24457600; affinity chromatography technology, PMID 24469040; affinity chromatography technology, PMID 23624935
SUZ12 interacts with FAM208A (physical association). anti bait coimmunoprecipitation, epithelial cell, prostate gland, PMID 24457600; affinity chromatography technology, PMID 24457600
SUZ12 interacts with FBL (physical association). anti bait coimmunoprecipitation, epithelial cell, prostate gland, PMID 24457600; affinity chromatography technology, PMID 24457600
SUZ12 interacts with FIP1L1 (physical association). anti bait coimmunoprecipitation, epithelial cell, prostate gland, PMID 24457600; affinity chromatography technology, PMID 24457600
SUZ12 interacts with FLNB (physical association). anti bait coimmunoprecipitation, epithelial cell, prostate gland, PMID 24457600; affinity chromatography technology, PMID 24457600
SUZ12 interacts with FMR1 (physical association). anti bait coimmunoprecipitation, epithelial cell, prostate gland, PMID 24457600; affinity chromatography technology, PMID 24457600
SUZ12 interacts with FUBP3 (physical association). anti bait coimmunoprecipitation, epithelial cell, prostate gland, PMID 24457600; affinity chromatography technology, PMID 24457600
SUZ12 interacts with FXR1 (physical association). anti bait coimmunoprecipitation, epithelial cell, prostate gland, PMID 24457600; affinity chromatography technology, PMID 24457600
SUZ12 interacts with FXR2 (physical association). anti bait coimmunoprecipitation, epithelial cell, prostate gland, PMID 24457600; affinity chromatography technology, PMID 24457600
SUZ12 interacts with FYTTD1 (physical association). anti bait coimmunoprecipitation, epithelial cell, prostate gland, PMID 24457600; affinity chromatography technology, PMID 24457600
SUZ12 interacts with GATAD2B (physical association). anti bait coimmunoprecipitation, epithelial cell, prostate gland, PMID 24457600; affinity chromatography technology, PMID 24457600
SUZ12 interacts with GCN1L1 (physical association). anti bait coimmunoprecipitation, epithelial cell, prostate gland, PMID 24457600; affinity chromatography technology, PMID 24457600
SUZ12 interacts with GDAP1 (physical association). anti bait coimmunoprecipitation, epithelial cell, prostate gland, PMID 24457600; affinity chromatography technology, PMID 24457600
SUZ12 interacts with GLYR1 (physical association). anti bait coimmunoprecipitation, epithelial cell, prostate gland, PMID 24457600; affinity chromatography technology, PMID 24457600
SUZ12 interacts with GNB2L1 (physical association). anti bait coimmunoprecipitation, epithelial cell, prostate gland, PMID 24457600; affinity chromatography technology, PMID 24457600
SUZ12 interacts with GSDMA (physical association). anti bait coimmunoprecipitation, epithelial cell, prostate gland, PMID 24457600; affinity chromatography technology, PMID 24457600
SUZ12 interacts with GTPBP4 (physical association). anti bait coimmunoprecipitation, epithelial cell, prostate gland, PMID 24457600; affinity chromatography technology, PMID 24457600
SUZ12 interacts with H1F0 (physical association). anti bait coimmunoprecipitation, epithelial cell, prostate gland, PMID 24457600; affinity chromatography technology, PMID 24457600
SUZ12 interacts with H1FX (physical association). anti bait coimmunoprecipitation, epithelial cell, prostate gland, PMID 24457600; affinity chromatography technology, PMID 24457600
SUZ12 interacts with H2AFY (physical association). anti bait coimmunoprecipitation, epithelial cell, prostate gland, PMID 24457600; affinity chromatography technology, PMID 24457600
SUZ12 interacts with H2AFY2 (physical association). anti tag coimmunoprecipitation, PMID 19734898; anti bait coimmunoprecipitation, epithelial cell, prostate gland, PMID 24457600; affinity chromatography technology, PMID 24457600
SUZ12 interacts with HDAC1 (physical association). anti bait coimmunoprecipitation, epithelial cell, prostate gland, PMID 24457600; affinity chromatography technology, PMID 24457600
SUZ12 interacts with HEATR1 (physical association). anti bait coimmunoprecipitation, epithelial cell, prostate gland, PMID 24457600; affinity chromatography technology, PMID 24457600
SUZ12 interacts with HIST1H1C (physical association). anti bait coimmunoprecipitation, epithelial cell, prostate gland, PMID 24457600; affinity chromatography technology, PMID 24457600
SUZ12 interacts with HIST2H2AB (physical association). anti bait coimmunoprecipitation, epithelial cell, prostate gland, PMID 24457600; affinity chromatography technology, PMID 24457600
SUZ12 interacts with HP1BP3 (physical association). anti bait coimmunoprecipitation, epithelial cell, prostate gland, PMID 24457600; affinity chromatography technology, PMID 24457600
SUZ12 interacts with IGLL5 (physical association). anti bait coimmunoprecipitation, epithelial cell, prostate gland, PMID 24457600; affinity chromatography technology, PMID 24457600
SUZ12 interacts with ILF2 (physical association). anti bait coimmunoprecipitation, epithelial cell, prostate gland, PMID 24457600; affinity chromatography technology, PMID 24457600
SUZ12 interacts with ILF3 (physical association). anti bait coimmunoprecipitation, epithelial cell, prostate gland, PMID 24457600; affinity chromatography technology, PMID 24457600
SUZ12 interacts with IMMT (physical association). anti bait coimmunoprecipitation, epithelial cell, prostate gland, PMID 24457600; affinity chromatography technology, PMID 24457600
SUZ12 interacts with ISY1 (physical association). anti bait coimmunoprecipitation, epithelial cell, prostate gland, PMID 24457600; affinity chromatography technology, PMID 24457600
SUZ12 interacts with KHDRBS1 (physical association). anti bait coimmunoprecipitation, epithelial cell, prostate gland, PMID 24457600; affinity chromatography technology, PMID 24457600
SUZ12 interacts with KHSRP (physical association). anti bait coimmunoprecipitation, epithelial cell, prostate gland, PMID 24457600; affinity chromatography technology, PMID 24457600
SUZ12 interacts with KLK2 (physical association). anti bait coimmunoprecipitation, epithelial cell, prostate gland, PMID 24457600; affinity chromatography technology, PMID 24457600
SUZ12 interacts with KRR1 (physical association). anti bait coimmunoprecipitation, epithelial cell, prostate gland, PMID 24457600; affinity chromatography technology, PMID 24457600
SUZ12 interacts with LARP1 (physical association). anti bait coimmunoprecipitation, epithelial cell, prostate gland, PMID 24457600; affinity chromatography technology, PMID 24457600
SUZ12 interacts with LDHB (physical association). anti bait coimmunoprecipitation, epithelial cell, prostate gland, PMID 24457600; affinity chromatography technology, PMID 24457600
SUZ12 interacts with LIMA1 (physical association). anti bait coimmunoprecipitation, epithelial cell, prostate gland, PMID 24457600; affinity chromatography technology, PMID 24457600
SUZ12 interacts with LMNB2 (physical association). anti bait coimmunoprecipitation, epithelial cell, prostate gland, PMID 24457600; affinity chromatography technology, PMID 24457600
SUZ12 interacts with LPP (physical association). anti bait coimmunoprecipitation, epithelial cell, prostate gland, PMID 24457600; affinity chromatography technology, PMID 24457600
SUZ12 interacts with LRRFIP1 (physical association). anti bait coimmunoprecipitation, lymphocyte, chronic myeloid leukemia cell line, PMID 24567534
SUZ12 interacts with LUC7L (physical association). anti bait coimmunoprecipitation, epithelial cell, prostate gland, PMID 24457600; affinity chromatography technology, PMID 24457600
SUZ12 interacts with LUC7L2 (physical association). anti bait coimmunoprecipitation, epithelial cell, prostate gland, PMID 24457600; affinity chromatography technology, PMID 24457600
SUZ12 interacts with LUC7L3 (physical association). anti bait coimmunoprecipitation, epithelial cell, prostate gland, PMID 24457600; affinity chromatography technology, PMID 24457600
SUZ12 interacts with MAGOH (physical association). anti bait coimmunoprecipitation, epithelial cell, prostate gland, PMID 24457600; affinity chromatography technology, PMID 24457600
SUZ12 interacts with MCM7 (physical association). anti bait coimmunoprecipitation, epithelial cell, prostate gland, PMID 24457600; affinity chromatography technology, PMID 24457600
SUZ12 interacts with MFAP1 (physical association). anti bait coimmunoprecipitation, epithelial cell, prostate gland, PMID 24457600; affinity chromatography technology, PMID 24457600
SUZ12 interacts with MLST8 (physical association). anti bait coimmunoprecipitation, epithelial cell, prostate gland, PMID 24457600; affinity chromatography technology, PMID 24457600
SUZ12 interacts with MSI2 (physical association). anti bait coimmunoprecipitation, epithelial cell, prostate gland, PMID 24457600; affinity chromatography technology, PMID 24457600
SUZ12 interacts with MTA1 (physical association). anti bait coimmunoprecipitation, epithelial cell, prostate gland, PMID 24457600; affinity chromatography technology, PMID 24457600
SUZ12 interacts with MTF2 (physical association). affinity chromatography technology, PMID 20123894; anti bait coimmunoprecipitation, epithelial cell, prostate gland, PMID 24457600; affinity chromatography technology, PMID 24457600
SUZ12 interacts with MTOR (physical association). anti bait coimmunoprecipitation, epithelial cell, prostate gland, PMID 24457600; affinity chromatography technology, PMID 24457600
SUZ12 interacts with MYH14 (physical association). anti bait coimmunoprecipitation, epithelial cell, prostate gland, PMID 24457600; affinity chromatography technology, PMID 24457600
SUZ12 interacts with MYL6 (physical association). anti bait coimmunoprecipitation, epithelial cell, prostate gland, PMID 24457600; affinity chromatography technology, PMID 24457600
SUZ12 interacts with MYO1C (physical association). anti bait coimmunoprecipitation, epithelial cell, prostate gland, PMID 24457600; affinity chromatography technology, PMID 24457600
SUZ12 interacts with NAT10 (physical association). anti bait coimmunoprecipitation, epithelial cell, prostate gland, PMID 24457600; affinity chromatography technology, PMID 24457600
SUZ12 interacts with NCBP1 (physical association). anti bait coimmunoprecipitation, epithelial cell, prostate gland, PMID 24457600; affinity chromatography technology, PMID 24457600
SUZ12 interacts with NCL (physical association). anti bait coimmunoprecipitation, epithelial cell, prostate gland, PMID 24457600; affinity chromatography technology, PMID 24457600
SUZ12 interacts with NDRG1 (physical association). anti bait coimmunoprecipitation, epithelial cell, prostate gland, PMID 24457600; affinity chromatography technology, PMID 24457600
SUZ12 interacts with NGDN (physical association). anti bait coimmunoprecipitation, epithelial cell, prostate gland, PMID 24457600; affinity chromatography technology, PMID 24457600
SUZ12 interacts with NHP2 (physical association). anti bait coimmunoprecipitation, epithelial cell, prostate gland, PMID 24457600; affinity chromatography technology, PMID 24457600
SUZ12 interacts with NHP2L1 (physical association). anti bait coimmunoprecipitation, epithelial cell, prostate gland, PMID 24457600; affinity chromatography technology, PMID 24457600
SUZ12 interacts with NOLC1 (physical association). anti bait coimmunoprecipitation, epithelial cell, prostate gland, PMID 24457600; affinity chromatography technology, PMID 24457600
SUZ12 interacts with NOP2 (physical association). anti bait coimmunoprecipitation, epithelial cell, prostate gland, PMID 24457600; affinity chromatography technology, PMID 24457600
SUZ12 interacts with NOP58 (physical association). anti bait coimmunoprecipitation, epithelial cell, prostate gland, PMID 24457600; affinity chromatography technology, PMID 24457600
SUZ12 interacts with NUMA1 (physical association). anti bait coimmunoprecipitation, epithelial cell, prostate gland, PMID 24457600; affinity chromatography technology, PMID 24457600
SUZ12 interacts with NUP107 (physical association). anti bait coimmunoprecipitation, epithelial cell, prostate gland, PMID 24457600; affinity chromatography technology, PMID 24457600
SUZ12 interacts with NUP93 (physical association). anti bait coimmunoprecipitation, epithelial cell, prostate gland, PMID 24457600; affinity chromatography technology, PMID 24457600
SUZ12 interacts with NXF1 (physical association). anti bait coimmunoprecipitation, epithelial cell, prostate gland, PMID 24457600; affinity chromatography technology, PMID 24457600
SUZ12 interacts with P4HB (physical association). anti bait coimmunoprecipitation, epithelial cell, prostate gland, PMID 24457600; affinity chromatography technology, PMID 24457600
SUZ12 interacts with PABPC4 (physical association). anti bait coimmunoprecipitation, epithelial cell, prostate gland, PMID 24457600; affinity chromatography technology, PMID 24457600
SUZ12 interacts with PABPN1 (physical association). anti bait coimmunoprecipitation, epithelial cell, prostate gland, PMID 24457600; affinity chromatography technology, PMID 24457600
SUZ12 interacts with PCNT (physical association). anti bait coimmunoprecipitation, epithelial cell, prostate gland, PMID 24457600; affinity chromatography technology, PMID 24457600
SUZ12 interacts with PDCD11 (physical association). anti bait coimmunoprecipitation, epithelial cell, prostate gland, PMID 24457600; affinity chromatography technology, PMID 24457600
SUZ12 interacts with PDIA3 (physical association). anti bait coimmunoprecipitation, epithelial cell, prostate gland, PMID 24457600; affinity chromatography technology, PMID 24457600
SUZ12 interacts with PDLIM5 (physical association). anti bait coimmunoprecipitation, epithelial cell, prostate gland, PMID 24457600; affinity chromatography technology, PMID 24457600
SUZ12 interacts with PGAM5 (physical association). anti bait coimmunoprecipitation, epithelial cell, prostate gland, PMID 24457600; affinity chromatography technology, PMID 24457600
SUZ12 interacts with PHB (physical association). anti bait coimmunoprecipitation, epithelial cell, prostate gland, PMID 24457600; affinity chromatography technology, PMID 24457600
SUZ12 interacts with PHB2 (physical association). anti bait coimmunoprecipitation, epithelial cell, prostate gland, PMID 24457600; affinity chromatography technology, PMID 24457600
SUZ12 interacts with PHF1 (physical association). affinity chromatography technology, PMID 18385154; affinity chromatography technology, PMID 18285464; anti bait coimmunoprecipitation, epithelial cell, prostate gland, PMID 24457600; affinity chromatography technology, PMID 24457600
SUZ12 interacts with PHF19 (physical association). anti bait coimmunoprecipitation, epithelial cell, prostate gland, PMID 24457600; affinity chromatography technology, PMID 24457600
SUZ12 interacts with PHF5A (physical association). anti bait coimmunoprecipitation, epithelial cell, prostate gland, PMID 24457600; affinity chromatography technology, PMID 24457600
SUZ12 interacts with PHGDH (physical association). anti bait coimmunoprecipitation, epithelial cell, prostate gland, PMID 24457600; affinity chromatography technology, PMID 24457600
SUZ12 interacts with PKM2 (physical association). anti bait coimmunoprecipitation, epithelial cell, prostate gland, PMID 24457600; affinity chromatography technology, PMID 24457600
SUZ12 interacts with PKP1 (physical association). anti bait coimmunoprecipitation, epithelial cell, prostate gland, PMID 24457600; affinity chromatography technology, PMID 24457600
SUZ12 interacts with PLG (physical association). anti bait coimmunoprecipitation, epithelial cell, prostate gland, PMID 24457600; affinity chromatography technology, PMID 24457600
SUZ12 interacts with PLRG1 (physical association). anti bait coimmunoprecipitation, epithelial cell, prostate gland, PMID 24457600; affinity chromatography technology, PMID 24457600
SUZ12 interacts with PPIB (physical association). anti bait coimmunoprecipitation, epithelial cell, prostate gland, PMID 24457600; affinity chromatography technology, PMID 24457600
SUZ12 interacts with PPP1R9B (physical association). anti bait coimmunoprecipitation, epithelial cell, prostate gland, PMID 24457600; affinity chromatography technology, PMID 24457600
SUZ12 interacts with PRDX1 (physical association). anti bait coimmunoprecipitation, epithelial cell, prostate gland, PMID 24457600; affinity chromatography technology, PMID 24457600
SUZ12 interacts with PRKAR2A (physical association). anti bait coimmunoprecipitation, epithelial cell, prostate gland, PMID 24457600; affinity chromatography technology, PMID 24457600
SUZ12 interacts with PRMT1 (physical association). anti bait coimmunoprecipitation, epithelial cell, prostate gland, PMID 24457600; affinity chromatography technology, PMID 24457600
SUZ12 interacts with PRPF8 (physical association). anti bait coimmunoprecipitation, epithelial cell, prostate gland, PMID 24457600; affinity chromatography technology, PMID 24457600
SUZ12 interacts with PTBP1 (physical association). anti bait coimmunoprecipitation, epithelial cell, prostate gland, PMID 24457600; affinity chromatography technology, PMID 24457600
SUZ12 interacts with PTCD3 (physical association). anti bait coimmunoprecipitation, epithelial cell, prostate gland, PMID 24457600; affinity chromatography technology, PMID 24457600
SUZ12 interacts with PYCR1 (physical association). anti bait coimmunoprecipitation, epithelial cell, prostate gland, PMID 24457600; affinity chromatography technology, PMID 24457600
SUZ12 interacts with RALY (physical association). anti bait coimmunoprecipitation, epithelial cell, prostate gland, PMID 24457600; affinity chromatography technology, PMID 24457600
SUZ12 interacts with RAN (physical association). anti bait coimmunoprecipitation, epithelial cell, prostate gland, PMID 24457600; affinity chromatography technology, PMID 24457600
SUZ12 interacts with RANBP2 (physical association). anti bait coimmunoprecipitation, epithelial cell, prostate gland, PMID 24457600; affinity chromatography technology, PMID 24457600
SUZ12 interacts with RBL1 (physical association; SUZ12 dna). chromatin immunoprecipitation assay, epithelial cell, cervical cancer cell line, PMID 11564866
SUZ12 interacts with RBM14 (physical association). anti bait coimmunoprecipitation, epithelial cell, prostate gland, PMID 24457600; affinity chromatography technology, PMID 24457600
SUZ12 interacts with RBM22 (physical association). anti bait coimmunoprecipitation, epithelial cell, prostate gland, PMID 24457600; affinity chromatography technology, PMID 24457600
SUZ12 interacts with RBM34 (physical association). anti bait coimmunoprecipitation, epithelial cell, prostate gland, PMID 24457600; affinity chromatography technology, PMID 24457600
SUZ12 interacts with RBM39 (physical association). anti bait coimmunoprecipitation, epithelial cell, prostate gland, PMID 24457600; affinity chromatography technology, PMID 24457600
SUZ12 interacts with RBM4 (physical association). anti bait coimmunoprecipitation, epithelial cell, prostate gland, PMID 24457600; affinity chromatography technology, PMID 24457600
SUZ12 interacts with RBM4B (physical association). anti bait coimmunoprecipitation, epithelial cell, prostate gland, PMID 24457600; affinity chromatography technology, PMID 24457600
SUZ12 interacts with RBM5 (physical association). anti bait coimmunoprecipitation, epithelial cell, prostate gland, PMID 24457600; affinity chromatography technology, PMID 24457600
SUZ12 interacts with RBM8A (physical association). anti bait coimmunoprecipitation, epithelial cell, prostate gland, PMID 24457600; affinity chromatography technology, PMID 24457600
SUZ12 interacts with RCC1 (physical association). anti bait coimmunoprecipitation, epithelial cell, prostate gland, PMID 24457600; affinity chromatography technology, PMID 24457600
SUZ12 interacts with RCL1 (physical association). anti bait coimmunoprecipitation, epithelial cell, prostate gland, PMID 24457600; affinity chromatography technology, PMID 24457600
SUZ12 interacts with RCN1 (physical association). anti bait coimmunoprecipitation, epithelial cell, prostate gland, PMID 24457600; affinity chromatography technology, PMID 24457600
SUZ12 interacts with RELA (physical association). affinity chromatography technology, PMID 21884980; anti bait coimmunoprecipitation, epithelial cell, prostate gland, PMID 24457600; affinity chromatography technology, PMID 24457600
SUZ12 interacts with REPIN1 (physical association). anti bait coimmunoprecipitation, epithelial cell, prostate gland, PMID 24457600; affinity chromatography technology, PMID 24457600
SUZ12 interacts with RNF114 (physical association). anti bait coimmunoprecipitation, epithelial cell, prostate gland, PMID 24457600; affinity chromatography technology, PMID 24457600
SUZ12 interacts with RNF2 (physical association). anti bait coimmunoprecipitation, epithelial cell, prostate gland, PMID 24457600; affinity chromatography technology, PMID 24457600
SUZ12 interacts with RNPS1 (physical association). anti bait coimmunoprecipitation, epithelial cell, prostate gland, PMID 24457600; affinity chromatography technology, PMID 24457600
SUZ12 interacts with RSL1D1 (physical association). anti bait coimmunoprecipitation, epithelial cell, prostate gland, PMID 24457600; affinity chromatography technology, PMID 24457600
SUZ12 interacts with RUVBL2 (physical association). anti bait coimmunoprecipitation, epithelial cell, prostate gland, PMID 24457600; affinity chromatography technology, PMID 24457600
SUZ12 interacts with SAFB2 (physical association). anti bait coimmunoprecipitation, epithelial cell, prostate gland, PMID 24457600; affinity chromatography technology, PMID 24457600
SUZ12 interacts with SAMM50 (physical association). anti bait coimmunoprecipitation, epithelial cell, prostate gland, PMID 24457600; affinity chromatography technology, PMID 24457600
SUZ12 interacts with SAP18 (physical association). anti bait coimmunoprecipitation, epithelial cell, prostate gland, PMID 24457600; affinity chromatography technology, PMID 24457600
SUZ12 interacts with SART1 (physical association). anti bait coimmunoprecipitation, epithelial cell, prostate gland, PMID 24457600; affinity chromatography technology, PMID 24457600
SUZ12 interacts with SDF2L1 (physical association). anti bait coimmunoprecipitation, epithelial cell, prostate gland, PMID 24457600; affinity chromatography technology, PMID 24457600
SUZ12 interacts with SF1 (physical association). anti bait coimmunoprecipitation, epithelial cell, prostate gland, PMID 24457600; affinity chromatography technology, PMID 24457600
SUZ12 interacts with SF3A1 (physical association). anti bait coimmunoprecipitation, epithelial cell, prostate gland, PMID 24457600; affinity chromatography technology, PMID 24457600
SUZ12 interacts with SF3A3 (physical association). anti bait coimmunoprecipitation, epithelial cell, prostate gland, PMID 24457600; affinity chromatography technology, PMID 24457600
SUZ12 interacts with SF3B1 (physical association). anti bait coimmunoprecipitation, epithelial cell, prostate gland, PMID 24457600; affinity chromatography technology, PMID 24457600
SUZ12 interacts with SF3B2 (physical association). anti bait coimmunoprecipitation, epithelial cell, prostate gland, PMID 24457600; affinity chromatography technology, PMID 24457600
SUZ12 interacts with SF3B3 (physical association). anti bait coimmunoprecipitation, epithelial cell, prostate gland, PMID 24457600; affinity chromatography technology, PMID 24457600
SUZ12 interacts with SFXN1 (physical association). anti bait coimmunoprecipitation, epithelial cell, prostate gland, PMID 24457600; affinity chromatography technology, PMID 24457600
SUZ12 interacts with SKP1 (physical association). anti bait coimmunoprecipitation, epithelial cell, prostate gland, PMID 24457600; affinity chromatography technology, PMID 24457600
SUZ12 interacts with SLC25A11 (physical association). anti bait coimmunoprecipitation, epithelial cell, prostate gland, PMID 24457600; affinity chromatography technology, PMID 24457600
SUZ12 interacts with SLC39A7 (physical association). anti bait coimmunoprecipitation, epithelial cell, prostate gland, PMID 24457600; affinity chromatography technology, PMID 24457600
SUZ12 interacts with SLTM (physical association). anti bait coimmunoprecipitation, epithelial cell, prostate gland, PMID 24457600; affinity chromatography technology, PMID 24457600
SUZ12 interacts with SMARCA5 (physical association). anti bait coimmunoprecipitation, epithelial cell, prostate gland, PMID 24457600; affinity chromatography technology, PMID 24457600
SUZ12 interacts with SMC3 (physical association). anti bait coimmunoprecipitation, epithelial cell, prostate gland, PMID 24457600; affinity chromatography technology, PMID 24457600
SUZ12 interacts with SNRNP200 (physical association). anti bait coimmunoprecipitation, epithelial cell, prostate gland, PMID 24457600; affinity chromatography technology, PMID 24457600
SUZ12 interacts with SNRNP40 (physical association). anti bait coimmunoprecipitation, epithelial cell, prostate gland, PMID 24457600; affinity chromatography technology, PMID 24457600
SUZ12 interacts with SNRNP70 (physical association). anti bait coimmunoprecipitation, epithelial cell, prostate gland, PMID 24457600; affinity chromatography technology, PMID 24457600
SUZ12 interacts with SNRPA (physical association). anti bait coimmunoprecipitation, epithelial cell, prostate gland, PMID 24457600; affinity chromatography technology, PMID 24457600
SUZ12 interacts with SNRPA1 (physical association). anti bait coimmunoprecipitation, epithelial cell, prostate gland, PMID 24457600; affinity chromatography technology, PMID 24457600
SUZ12 interacts with SNRPD1 (physical association). anti bait coimmunoprecipitation, epithelial cell, prostate gland, PMID 24457600; affinity chromatography technology, PMID 24457600
SUZ12 interacts with SNRPD2 (physical association). anti bait coimmunoprecipitation, epithelial cell, prostate gland, PMID 24457600; affinity chromatography technology, PMID 24457600
SUZ12 interacts with SNRPD3 (physical association). anti bait coimmunoprecipitation, epithelial cell, prostate gland, PMID 24457600; affinity chromatography technology, PMID 24457600
SUZ12 interacts with SNRPN (physical association). anti bait coimmunoprecipitation, epithelial cell, prostate gland, PMID 24457600; affinity chromatography technology, PMID 24457600
SUZ12 interacts with SNW1 (physical association). anti bait coimmunoprecipitation, epithelial cell, prostate gland, PMID 24457600; affinity chromatography technology, PMID 24457600
SUZ12 interacts with SON (physical association). anti bait coimmunoprecipitation, epithelial cell, prostate gland, PMID 24457600; affinity chromatography technology, PMID 24457600
SUZ12 interacts with SORBS2 (physical association). anti bait coimmunoprecipitation, epithelial cell, prostate gland, PMID 24457600; affinity chromatography technology, PMID 24457600
SUZ12 interacts with SPRR2G (physical association). anti bait coimmunoprecipitation, epithelial cell, prostate gland, PMID 24457600; affinity chromatography technology, PMID 24457600
SUZ12 interacts with SRSF1 (physical association). anti bait coimmunoprecipitation, epithelial cell, prostate gland, PMID 24457600; affinity chromatography technology, PMID 24457600
SUZ12 interacts with SRSF10 (physical association). anti bait coimmunoprecipitation, epithelial cell, prostate gland, PMID 24457600; affinity chromatography technology, PMID 24457600
SUZ12 interacts with SRSF3 (physical association). anti bait coimmunoprecipitation, epithelial cell, prostate gland, PMID 24457600; affinity chromatography technology, PMID 24457600
SUZ12 interacts with SRSF5 (physical association). anti bait coimmunoprecipitation, epithelial cell, prostate gland, PMID 24457600; affinity chromatography technology, PMID 24457600
SUZ12 interacts with SRSF6 (physical association). anti bait coimmunoprecipitation, epithelial cell, prostate gland, PMID 24457600; affinity chromatography technology, PMID 24457600
SUZ12 interacts with SRSF7 (physical association). anti bait coimmunoprecipitation, epithelial cell, prostate gland, PMID 24457600; affinity chromatography technology, PMID 24457600
SUZ12 interacts with SRSF8 (physical association). anti bait coimmunoprecipitation, epithelial cell, prostate gland, PMID 24457600; affinity chromatography technology, PMID 24457600
SUZ12 interacts with SRSF9 (physical association). anti bait coimmunoprecipitation, epithelial cell, prostate gland, PMID 24457600; affinity chromatography technology, PMID 24457600
SUZ12 interacts with SSB (physical association). anti bait coimmunoprecipitation, epithelial cell, prostate gland, PMID 24457600; affinity chromatography technology, PMID 24457600
SUZ12 interacts with SSR4 (physical association). anti bait coimmunoprecipitation, epithelial cell, prostate gland, PMID 24457600; affinity chromatography technology, PMID 24457600
SUZ12 interacts with STOML2 (physical association). anti bait coimmunoprecipitation, epithelial cell, prostate gland, PMID 24457600; affinity chromatography technology, PMID 24457600
SUZ12 interacts with SYNE1 (physical association). anti bait coimmunoprecipitation, epithelial cell, prostate gland, PMID 24457600; affinity chromatography technology, PMID 24457600
SUZ12 interacts with TAF15 (physical association). anti bait coimmunoprecipitation, epithelial cell, prostate gland, PMID 24457600; affinity chromatography technology, PMID 24457600
SUZ12 interacts with TBL2 (physical association). anti bait coimmunoprecipitation, epithelial cell, prostate gland, PMID 24457600; affinity chromatography technology, PMID 24457600
SUZ12 interacts with TFAM (physical association). anti bait coimmunoprecipitation, epithelial cell, prostate gland, PMID 24457600; affinity chromatography technology, PMID 24457600
SUZ12 interacts with THOC2 (physical association). anti bait coimmunoprecipitation, epithelial cell, prostate gland, PMID 24457600; affinity chromatography technology, PMID 24457600
SUZ12 interacts with THOC6 (physical association). anti bait coimmunoprecipitation, epithelial cell, prostate gland, PMID 24457600; affinity chromatography technology, PMID 24457600
SUZ12 interacts with THRAP3 (physical association). anti bait coimmunoprecipitation, epithelial cell, prostate gland, PMID 24457600; affinity chromatography technology, PMID 24457600
SUZ12 interacts with TIMM50 (physical association). anti bait coimmunoprecipitation, epithelial cell, prostate gland, PMID 24457600; affinity chromatography technology, PMID 24457600
SUZ12 interacts with TNF (physical association; TNF dna). chromatin immunoprecipitation assay, lymphocyte, chronic myeloid leukemia cell line, PMID 24567534
SUZ12 interacts with TPI1 (physical association). anti bait coimmunoprecipitation, epithelial cell, prostate gland, PMID 24457600; affinity chromatography technology, PMID 24457600
SUZ12 interacts with TRA2A (physical association). anti bait coimmunoprecipitation, epithelial cell, prostate gland, PMID 24457600; affinity chromatography technology, PMID 24457600
SUZ12 interacts with TRAF4 (physical association). anti bait coimmunoprecipitation, epithelial cell, prostate gland, PMID 24457600; affinity chromatography technology, PMID 24457600
SUZ12 interacts with TRIM25 (physical association). anti bait coimmunoprecipitation, epithelial cell, prostate gland, PMID 24457600; affinity chromatography technology, PMID 24457600
SUZ12 interacts with TRIM28 (physical association). anti bait coimmunoprecipitation, epithelial cell, prostate gland, PMID 24457600; affinity chromatography technology, PMID 24457600
SUZ12 interacts with TUFM (physical association). anti bait coimmunoprecipitation, epithelial cell, prostate gland, PMID 24457600; affinity chromatography technology, PMID 24457600
SUZ12 interacts with U2AF1 (physical association). anti bait coimmunoprecipitation, epithelial cell, prostate gland, PMID 24457600; affinity chromatography technology, PMID 24457600
SUZ12 interacts with U2AF1L4 (physical association). anti bait coimmunoprecipitation, epithelial cell, prostate gland, PMID 24457600; affinity chromatography technology, PMID 24457600
SUZ12 interacts with U2AF2 (physical association). anti bait coimmunoprecipitation, epithelial cell, prostate gland, PMID 24457600; affinity chromatography technology, PMID 24457600
SUZ12 interacts with UBB (physical association). anti bait coimmunoprecipitation, epithelial cell, prostate gland, PMID 24457600; affinity chromatography technology, PMID 24457600
SUZ12 interacts with UFD1L (physical association). anti bait coimmunoprecipitation, epithelial cell, prostate gland, PMID 24457600; affinity chromatography technology, PMID 24457600
SUZ12 interacts with UPF1 (physical association). anti bait coimmunoprecipitation, epithelial cell, prostate gland, PMID 24457600; affinity chromatography technology, PMID 24457600
SUZ12 interacts with UTP15 (physical association). anti bait coimmunoprecipitation, epithelial cell, prostate gland, PMID 24457600; affinity chromatography technology, PMID 24457600
SUZ12 interacts with VCP (physical association). anti bait coimmunoprecipitation, epithelial cell, prostate gland, PMID 24457600; affinity chromatography technology, PMID 24457600
SUZ12 interacts with VGF (physical association). anti bait coimmunoprecipitation, epithelial cell, prostate gland, PMID 24457600; affinity chromatography technology, PMID 24457600
SUZ12 interacts with XAB2 (physical association). anti bait coimmunoprecipitation, epithelial cell, prostate gland, PMID 24457600; affinity chromatography technology, PMID 24457600
SUZ12 interacts with XRCC5 (physical association). anti bait coimmunoprecipitation, epithelial cell, prostate gland, PMID 24457600; affinity chromatography technology, PMID 24457600
SUZ12 interacts with YBX1 (physical association). anti bait coimmunoprecipitation, epithelial cell, prostate gland, PMID 24457600; affinity chromatography technology, PMID 24457600
SUZ12 interacts with YY1 (physical association). anti bait coimmunoprecipitation, epithelial cell, prostate gland, PMID 24457600; affinity chromatography technology, PMID 24457600
SUZ12 interacts with ZC3H13 (physical association). anti bait coimmunoprecipitation, epithelial cell, prostate gland, PMID 24457600; affinity chromatography technology, PMID 24457600
SUZ12 interacts with ZNF326 (physical association). anti bait coimmunoprecipitation, epithelial cell, prostate gland, PMID 24457600; affinity chromatography technology, PMID 24457600